Polysaccharides
Homo sapiens, Comparative Toxicogenomics Database, MeSH D011134

Polysaccharides results in increased expression of protein:
- CD40, CD80, CD83, CD86, ICAM1, IL12B (PMID 15894585)

Polysaccharides results in increased phosphorylation of protein:
- MAPK1, MAPK14, MAPK3, MAPK8, MAPK9, NFKBIA (PMID 15894585)

Polysaccharides results in increased expression of mRNA:
- IL10, IL12A, IL12B (PMID 15894585)
- BAX, TP53 (PMID 23911803)

Polysaccharides results in increased activity of protein:
- CHUK, IKBKB (PMID 15894585)
- CASP3 (PMID 23911803)

Polysaccharides results in increased secretion of protein:
- IFNG, IL10, IL12B (PMID 15894585)

Polysaccharides results in decreased expression of mRNA:
- BCL2 (PMID 23911803)

Interactions in context:
- helenalin inhibits the reaction [Polysaccharides results in increased expression of CD40 protein] (PMID 15894585)
- helenalin inhibits the reaction [Polysaccharides results in increased expression of CD80 protein] (PMID 15894585)
- helenalin inhibits the reaction [Polysaccharides results in increased expression of CD83 protein] (PMID 15894585)
- helenalin inhibits the reaction [Polysaccharides results in increased expression of CD86 protein] (PMID 15894585)
- Polysaccharides inhibits the reaction [Hydrogen Peroxide results in increased expression of CYBA mRNA] (PMID 25305479)
- Polysaccharides inhibits the reaction [Hydrogen Peroxide results in increased expression of CYBA protein] (PMID 25305479)
- helenalin inhibits the reaction [Polysaccharides results in increased expression of ICAM1 protein] (PMID 15894585)
- Polysaccharides inhibits the reaction [Hydrogen Peroxide results in increased expression of ICAM1 mRNA] (PMID 25305479)
- Polysaccharides inhibits the reaction [Hydrogen Peroxide results in increased expression of ICAM1 protein] (PMID 25305479)
- 2-(2-amino-3-methoxyphenyl)-4H-1-benzopyran-4-one inhibits the reaction [Polysaccharides results in increased secretion of IL10 protein] (PMID 15894585)
- helenalin inhibits the reaction [Polysaccharides results in increased secretion of IL10 protein] (PMID 15894585)
- Polysaccharides results in increased expression of and results in increased secretion of IL10 protein (PMID 15894585)
- SB 203580 inhibits the reaction [Polysaccharides results in increased secretion of IL10 protein] (PMID 15894585)
- 2-(2-amino-3-methoxyphenyl)-4H-1-benzopyran-4-one inhibits the reaction [Polysaccharides results in increased secretion of [IL12A protein binds to IL12B protein]] (PMID 15894585)
- helenalin inhibits the reaction [Polysaccharides results in increased secretion of [IL12A protein binds to IL12B protein]] (PMID 15894585)
- Polysaccharides results in increased secretion of [IL12A protein binds to IL12B protein] (PMID 15894585)
- SB 203580 inhibits the reaction [Polysaccharides results in increased secretion of [IL12A protein binds to IL12B protein]] (PMID 15894585)
- helenalin inhibits the reaction [Polysaccharides results in increased secretion of IL12B protein] (PMID 15894585)
- SB 203580 inhibits the reaction [Polysaccharides results in increased secretion of IL12B protein] (PMID 15894585)
- Polysaccharides inhibits the reaction [Hydrogen Peroxide results in increased degradation of NFKBIA protein] (PMID 25305479)
- Polysaccharides inhibits the reaction [Hydrogen Peroxide results in increased expression of NOX4 mRNA] (PMID 25305479)
- Polysaccharides inhibits the reaction [Hydrogen Peroxide results in increased expression of NOX4 protein] (PMID 25305479)
- Polysaccharides inhibits the reaction [Hydrogen Peroxide results in increased degradation of PPARG protein] (PMID 25305479)
- Polysaccharides inhibits the reaction [Hydrogen Peroxide results in increased phosphorylation of and affects the localization of RELA protein] (PMID 25305479)
- Polysaccharides affects the reaction [Copper binds to TF protein modified form] (PMID 21792595)
- Polysaccharides affects the reaction [Lead binds to TF protein modified form] (PMID 21792595)
- Polysaccharides inhibits the reaction [Hydrogen Peroxide results in increased expression of VCAM1 mRNA] (PMID 25305479)
- Polysaccharides inhibits the reaction [Hydrogen Peroxide results in increased expression of VCAM1 protein] (PMID 25305479)

Effects on cell and tissue processes:
- Polysaccharides inhibits the reaction [Cyclophosphamide results in decreased glutathione biosynthetic process], in Liver (PMID 26615121)
- Polysaccharides inhibits the reaction [Cyclophosphamide results in increased glutathione transferase activity], in Liver (PMID 26615121)
- Polysaccharides inhibits the reaction [Cyclophosphamide results in increased lipid catabolic process], in Liver (PMID 26615121)
- Polysaccharides inhibits the reaction [Hydrogen Peroxide results in increased lipid oxidation], in Human Umbilical Vein Endothelial Cells (PMID 25305479)
- Polysaccharides inhibits the reaction [Streptozocin results in increased lipid oxidation], in Liver, Cell Line, Transformed (PMID 25446853)
- Polysaccharides results in decreased lipid oxidation, in Liver, Cell Line, Transformed (PMID 25446853)
- Polysaccharides affects negative regulation of cell population proliferation, in HT29 Cells (PMID 23911803)
- Polysaccharides affects negative regulation of G2/M transition of mitotic cell cycle, in HT29 Cells (PMID 23911803)
- Polysaccharides affects positive regulation of apoptotic process, in HT29 Cells (PMID 23911803)
- [Polysaccharides results in decreased expression of BCL2 mRNA] which affects positive regulation of apoptotic process, in HT29 Cells (PMID 23911803)
- [Polysaccharides results in increased activity of CASP3 protein] which affects positive regulation of apoptotic process, in HT29 Cells (PMID 23911803)
- [Polysaccharides results in increased expression of BAX mRNA] which affects positive regulation of apoptotic process, in HT29 Cells (PMID 23911803)
- [Polysaccharides results in increased expression of TP53 mRNA] which affects positive regulation of apoptotic process, in HT29 Cells (PMID 23911803)
- Polysaccharides inhibits the reaction [Hydrogen Peroxide results in increased positive regulation of cell death], in Human Umbilical Vein Endothelial Cells (PMID 25305479)
- Polysaccharides inhibits the reaction [Streptozocin results in increased positive regulation of cell death], in Liver, Cell Line, Transformed (PMID 25446853)
- Polysaccharides inhibits the reaction [Hydrogen Peroxide results in decreased positive regulation of glutathione peroxidase activity], in Human Umbilical Vein Endothelial Cells (PMID 25305479)
- Polysaccharides inhibits the reaction [Hydrogen Peroxide results in increased positive regulation of reactive oxygen species biosynthetic process], in Human Umbilical Vein Endothelial Cells (PMID 25305479)
- Polysaccharides inhibits the reaction [Hydrogen Peroxide results in decreased positive regulation of superoxide dismutase activity], in Human Umbilical Vein Endothelial Cells (PMID 25305479)
- Polysaccharides inhibits the reaction [Cyclophosphamide results in decreased superoxide dismutase activity], in Liver (PMID 26615121)
